Paper: PMC7448577
Pathway figure: Total Synthesis of (±)-Phyllantidine: Development and Mechanistic Evaluation of a Ring Expansion for Installation of Embedded Nitrogen-Oxygen Bonds
